Relations of Homo sapiens ZNF71 in Comparative Toxicogenomics Database, through Pathway Commons
This database curates links between chemicals and genes. Its gene-to-gene pairs are inferred by rule, often only because both genes are linked to the same chemical, so the cited papers may not show a direct effect.

ZNF71 is affected by (+)-catechin [PMID 24763279]; 2-palmitoylglycerol [PMID 37199045]; CGP 52608 [PMID 28238834]; Delta(9)-tetrahydrocannabinol [PMID 32272438]; FR900359 [PMID 37730182]; N(alpha)-methyl-L-tryptophan [PMID 31054353]; benzo[a]pyrene [PMID 27901495]; cobalt dichloride [PMID 19320972]; doxorubicin [PMID 29803840]; gallic acid [PMID 34408198]; leflunomide [PMID 28988120]; urethane [PMID 28818685]; valproic acid [PMID 29154799].
ZNF71 is in a complex with RORA.